Text mining of the figure suggests these Homo sapiens genes: PROC, SELE, TNF

Caption: AGE-RAGE signalling pathway in diabetic complications highlights key molecular mechanisms, including MAPK, PI3K-Akt, and TGF-β pathways, driving inflammation, oxidative stress, apoptosis, and fibrosis, with proteins in red indicating significant roles in obesity and diabetes pathogenesis. Adapted from KEGG PATHWAY Database (map04933), © Kanehisa Laboratories. Used with permission. Source:34
Paper: In Silico exploration of Karanjin for anti-obesity potential through ADMET profiling, network pharmacology, molecular docking, and molecular dynamics simulations. Natasha Sura Anak Lubau, et al. Sci Rep. 2025;15(NA). PMC12485200, F8
Pathway figure: In Silico exploration of Karanjin for anti-obesity potential through ADMET profiling, network pharmacology, molecular docking, and molecular dynamics simulations
